MNXR170658: reaction in the MetaNetX namespace

Reaction: UDP + H(+) + a globoside NOR1 = UDP-alpha-D-galactose + a globoside Gb4Cer
Mass and charge balanced.
Compounds:
- UDP (MNXM1102128; chebi:58223), C9H11N2O12P2, charge -3, SMILES O=C1C=CN([C@@H]2O[C@H](COP(=O)([O-])OP(=O)([O-])[O-])[C@@H](O)[C@H]2O)C(=O)N1
- H(+) (MNXM1; mnx:PROTON), H, charge 1, SMILES [H+]
- a globoside NOR1 (MNXM742369; chebi:140614), C36H60N2O28*2, charge 0, SMILES [*]C(=O)N[C@@H](CO[C@@H]1O[C@H](CO)[C@@H](O[C@@H]2O[C@H](CO)[C@H](O[C@H]3O[C@H](CO)[C@H](O)[C@H](O[C@@H]4O[C@H](CO)[C@H](O[C@H]5O[C@H](CO)[C@H](O)[C@H](O)[C@H]5O)[C@H](O)[C@H]4NC(C)=O)[C@H]3O)[C@H](O)[C@H]2O)[C@H](O)[C@H]1O)[C@@H]([*])O
- UDP-alpha-D-galactose (MNXM1104754; chebi:66914), C15H22N2O17P2, charge -2, SMILES O=C1C=CN([C@@H]2O[C@H](COP(=O)([O-])OP(=O)([O-])O[C@H]3O[C@H](CO)[C@H](O)[C@H](O)[C@H]3O)[C@@H](O)[C@H]2O)C(=O)N1
- a globoside Gb4Cer (MNXM162686; chebi:88167), C30H50N2O23*2, charge 0, SMILES [*]C(=O)N[C@@H](CO[C@@H]1O[C@H](CO)[C@@H](O[C@@H]2O[C@H](CO)[C@H](O[C@H]3O[C@H](CO)[C@H](O)[C@H](O[C@@H]4O[C@H](CO)[C@H](O)[C@H](O)[C@H]4NC(C)=O)[C@H]3O)[C@H](O)[C@H]2O)[C@H](O)[C@H]1O)[C@@H]([*])O

The same reaction in each source database:
- Rhea 56184: a globoside Gb4Cer + UDP-alpha-D-galactose = a globoside NOR1 + UDP + H(+)
